Biosynthesis of KK-1 in Curvularia clavata

Organism: Curvularia clavata (NCBI taxon 95742)
Biosynthetic class: NRPS, Type I (release by macrolactonization (no TE domain present, Ct domain instead) [doi:10.3389/ffunb.2022.1081179])
Locus: LC371755.1
Annotation: completeness unknown, quality questionable.

Compounds
- KK-1: C56H89N9O14, 1111.6529 Da; class Macrocyclic; SMILES CCC(C)C1C(=O)NCC(=O)N(C)C(C(C)C)C(=O)NC(CC2=CC=C(OC)C=C2)C(=O)OC(C)C(=O)N2CCCCC2C(=O)N(C)C(C(C)C)C(=O)NC(C(C)C)C(=O)N(C)C(CC(=O)O)C(=O)N(C)C(C(C)C)C(=O)N1C; bioactivity: antibacterial, antifungal; structure evidence: Mass spectrometry [doi:10.3389/fmicb.2018.00690]; database ids npatlas:NPA028479

Genes, in cluster order
- TRAF135002 (BBC83956.1; 422 aa, + strand): putative O-methyltransferase. predicted role: biosynthetic, additional
- TRAF135001 (BBC83957.1; 13041 aa, - strand): nonribosomal peptide synthetase. predicted role: biosynthetic; domain order AMP-binding - PCP - Condensation_LCL - AMP-binding - PCP - Condensation_LCL - AMP-binding - nMT - PCP - Condensation_LCL - AMP-binding - PCP - Condensation_LCL - AMP-binding - nMT - PCP - Condensation_LCL - AMP-binding - nMT - PCP - Condensation_LCL - AMP-binding - nMT - PCP - Condensation_LCL - AMP-binding - PCP - Condensation_LCL - AMP-binding - nMT - PCP - Condensation_LCL - AMP-binding - PCP - Condensation_DCL
- TRAF068002 (BBC83958.1; 538 aa, + strand): putative amidase. predicted role: biosynthetic, additional
- TRAF068003 (BBC83959.1; 996 aa, + strand): hypothetical protein
- TRAF068004 (BBC83960.1; 77 aa, - strand): hypothetical protein
- TRAF068005 (BBC83961.1; 398 aa, + strand): Basic-leucine zipper (bZIP) transcription factor
- TRAF068006 (BBC83962.1; 1338 aa, + strand): P-loop containing nucleoside triphosphate hydrolase protein. predicted role: transport
- TRAF068007 (BBC83963.1; 348 aa, - strand): putative d-lactate dehydrogenase protein. predicted role: biosynthetic, additional; domains 2-Hacid_dh_C
- TRAF068008 (BBC83964.1; 311 aa, - strand): pyrroline-5-carboxylate reductase-like protein
- TRAF068009 (BBC83965.1; 307 aa, + strand): alpha/beta-Hydrolase. domain order Thioesterase

References: PMID 29686660, doi:10.3389/ffunb.2022.1081179, doi:10.3389/fmicb.2018.00690, patent /us20220259634a1/en, patent /us11230726b2/en